One subsystem of iIS312, a genome-scale metabolic model of Trypanosoma cruzi Dm28c: 6 reactions and 4 genes.

- H+ + Pyruvate + Thiocyanate → Hydrogen cyanide + Mercaptopyruvate in the cytosol. 3-mercaptopyruvate sulfurtransferase (EC 2.8.1.2), encoded by TCDM_01945.
- Acetyl-CoA + L-Serine ⇌ O-Acetyl-L-serine + Coenzyme A in the cytosol. Serine O-acetyltransferase (EC 2.3.1.30), encoded by TCDM_02781.
- O-Acetyl-L-serine + Thiosulfate → Acetate + S-Sulfo-L-cysteine in the cytosol. O-acetyl-L-serine sulfhydrylase (EC 2.5.1.47), encoded by TCDM_02303.
- O-Acetyl-L-serine + Hydrogen sulfide → Acetate + L-Cysteine in the cytosol. Cysteine synthase (EC 2.5.1.47, 2.5.1.65), encoded by TCDM_02303.
- ATP C10H12N5O13P3 + L-Cysteine + TRNA(Cys) → AMP C10H12N5O7P + L-Cysteinyl-tRNA(Cys) + Diphosphate in the cytosol. Cysteinyl-tRNA synthetase (EC 6.1.1.16, 6.1.1.15), encoded by TCDM_05846.
- O-Acetyl-L-serine + Reduced tryparedoxin + Thiosulfate → Acetate + L-Cysteine + H+ + Sulfite + Oxidized tryparedoxin in the cytosol. Cysteine synthase (Thiosulfate), encoded by TCDM_02303.

Subsystem: *Cysteine Metabolism